Automatic matches of the figure's words to Homo sapiens gene names (unchecked): CXCL12, DNMT1, DNMT3B, CXCR4, TET1, MTOR, STAT3, MT-CO1, MT-CO2, CREB1, YAP1, PSC, GSK3B, LIFR, MCL1, CIP2A, MYC, SETD2, IL12RB1, CRLF2, TSLP, EZH2, TET2
Automatic matches of the figure's words to Mus musculus gene names (unchecked): Tme, Cxcl12, Dnmt1, Dnmt3b, Cxcr4, Tet1, Mtor, Stat3, Il1, mt-Co1, mt-Co2, Creb1, Yap1, Gsk3b, Lifr, Mcl1, Cip2a, Myc, Setd2, Il12rb1, Crlf2, Tslp, Ezh2, Tet2

Caption: Cyclooxygenase 1 (COX1) and COX2, which are the targets of nonsteroidal anti-inflammatory drugs (NSAIDs), can activate AKT, mTOR and NF-κB to support cancer cell survival and proliferation, either directly or via the production of prostaglandin E2(PGE2). PGE2 produced in a COX2-dependent manner can bind to the PGE2 receptor EP4 and induce intracellular signal transduction. Whereas COX2 functions to downregulate the expression of DNA demethylase TET1, EP4 signalling upregulates the expression of DNA (cytosine 5)-methyltransferase 1 and/or 3B (DNMT1/3B). The altered expression of both of these epigenetic regulators results in silencing of tumour suppressor genes and thus promotes cancer initiation, which could potentially be prevented through treatment with the NSAID COX2 inhibitor celecoxib. PGE2-EP4 signalling can also activate a positive feedforward loop for tumour initiation and promotion involving upregulation of the transcriptional coactivator YAP1, which in turn upregulates the expression of COX enzymes and EP4. NSAIDs or EP4 antagonists might effectively disrupt this inflammation-driven process. The anticancer effects of metformin largely depend on the activation of AMPK, which negatively regulates downstream signalling cascades involved in cancer initiation. In addition, AMPK activation confers a tumour-suppressive epigenome via the stabilization of TET2 and/or degradation of the histone-lysine N-methyltransferase EZH2. In an AMPK-independent fashion, metformin attenuates an NF-κB-mediated inflammatory response required for stem cell function and can activate a protein phosphatase 2A (PP2A) pathway to exert control over cell survival via inhibition of the antiapoptotic protein MCL1. The latter mechanism is otherwise ineffective for cancer prevention in mice without GSK3β activation through caloric restriction. Various cytokines present in the inflammatory tumour microenvironment (TME), including IL-6, IL-23, leukaemia inhibitory factor (LIF), receptor activator of nuclear factor-κB ligand (RANKL), thymic stromal lymphopoietin (TSLP) and CXC-chemokine ligand 12 (CXCL12), can induce pro-tumorigenic signals via cognate receptors expressed by cancer cells themselves. Therefore, inhibitory antibodies or other antagonists targeting these cytokines or their receptors might have anticancer effects. These cytokines are derived from distinct immune cells, including macrophages, myeloid-derived suppressor cells (MDSCs) and regulatory T (Treg) cells or stromal cells, such as pancreatic stellate cells (PSCs), in a context-dependent manner. For instance, IL-6 can be produced abundantly by macrophages in response to necrotic tumour cells and IL-1α. Hence, the blockade of IL-1α signalling might prevent downstream tumorigenic events. B56δ, PP2A B subunit isoform B56δ; CIP2A, cancerous inhibitor of protein phosphatase 2A; CREB1, cAMP-responsive element-binding protein 1; CXCR4, CXC-chemokine receptor 4; STAT3, signal transducer and activator of transcription 3.
Paper: Targeting cancer-promoting inflammation — have anti-inflammatory therapies come of age?. Jiajie Hou, et al. Nat Rev Clin Oncol. ;18(5):261-279. PMC8978805, F2
Pathway figure: Impact of anti-inflammatory agents on oncogenic pathways
